A KEGG ortholog group

## Diseases
- Atrioventricular septal defect (H00547)
- Jeffries-Lakhani neurodevelopmental syndrome (H02818)

## Functional classification
- KEGG Orthology (KO) > Brite Hierarchies > Protein families: genetic information processing > Chaperones and folding catalysts
- Enzymes > 5. Isomerases > 5.3  Intramolecular oxidoreductases > 5.3.4  Transposing S-S bonds > 5.3.4.1  this ortholog
- Chaperones and folding catalysts > Protein folding catalysts > Protein disulfide isomerase

This ortholog is protein disulfide-isomerase.
KEGG ortholog K24335
Symbol: CRELD
EC: 5.3.4.1

## Genes in model organisms
- Homo sapiens (human): CRELD1, CRELD2
- Mus musculus (house mouse): Creld1, Creld2
- Drosophila melanogaster (fruit fly): Creld
- Caenorhabditis elegans (nematode): crld-1
- Rattus norvegicus (rat): Creld1, Creld2
- Danio rerio (zebrafish): creld2, creld1b

## Cross-references
- GO: 0003756

## References
- Rupp PA et al. Identification, genomic organization and mRNA expression of CRELD1, the founding member of a unique family of matricellular proteins. Gene 293:47-57 (2002) doi:10.1016/s0378-1119(02)00696-0
- D'Alessandro M et al. CRELD1 is an evolutionarily-conserved maturational enhancer of ionotropic acetylcholine receptors. Elife 7:e39649 (2018) doi:10.7554/eLife.39649
